Pyrene-4,5-dione (cpd19517) in ModelSEED biochemistry

formula C16H8O2, charge 0, mass 232.0; SMILES O=c1c(=O)c2cccc3ccc4cccc1c4c32; InChIKey JKCATVQPENLMQJ-UHFFFAOYSA-N

Synonyms: 4,5-Pyrenequinone

KEGG C18251

Formed in:
- 4,5-Dihydroxypyrene => 2 H+ + Pyrene-4,5-dione (rxn16101)
Consumed in:
- Pyrene-4,5-dione => Phenanthrene-4,5-dicarboxylate (rxn16080, EC 1.6.-.-)
- NADH + H+ + Pyrene-4,5-dione <=> NAD + 4,5-Dihydroxypyrene (rxn16081, EC 1.6.5.-)